mel-1 (WB:WBGene00003187)
Organism: Caenorhabditis elegans
Type: Gene Ontology causal activity model

Annotated activities:
- WBGene00003187 acts causally upstream of or within embryo development ending in birth or egg hatching [mutant phenotype: PMID 3224814]